Pathway figure: Exploring Thermal Sensitivities and Adaptations of Oxidative Phosphorylation Pathways
Paper: Exploring Thermal Sensitivities and Adaptations of Oxidative Phosphorylation Pathways. Hélène Lemieux, et al. Metabolites. 2022 Apr;12(4):360. PMC9025460, F1
Candidate Homo sapiens genes, from OCR of the figure and alias matching: PRODH, DHODH, SQOR, DMGDH, SARDH

Caption: Electron entrance in oxidative phosphorylation (OXPHOS). The main entry points converging at the Q-junction (ubiquinol/ubiquinone) of the OXPHOS system are illustrated here and described as numbers 1 to 8. (1) The NADH pathway provides electrons to complex I of the electron transport system. These electrons can be provided—among others—by pyruvate (through pyruvate dehydrogenase), and glutamate (through glutamate dehydrogenase). (2) The succinate pathway uses succinate dehydrogenase to reduce FAD and feed complex II. (3) The electron-transferring flavoprotein (ETF) pathway (in light green) receives electrons from fatty acyl-CoA of various chain lengths. The carnitine shuttle system is composed of carnitine palmitoyltransferase 1 (CPT1), carnitine–acylcarnitine translocase (CACT), and carnitine palmitoyltransferase 2 (CPT2). Oxidation of the long-chain fatty acids (LCFAs) depends on the carnitine shuttle system, whereas the oxidation of short- (SCFAs) and medium- (MCFAs) chain fatty acids are largely independent of that system (reviewed by []). Once in the mitochondrial matrix, the fatty acids enter the process of long-chain, medium-chain, or short-chain fatty acid oxidation. In this process, NAD and FAD are reduced to NADH and FADH2; FADH2 is used as a substrate for electron-transferring flavoprotein (ETF), while NADH feeds complex I. Both NADH and FADH2 provide electrons into the Q-junction. The dashed line links LCFA, MCFA, and SCFA oxidation to the NADH pathway, which is not rate-limiting for the ETF pathway. Malate is also provided, with all fatty acid substrates, as a metabolite in the citric acid cycle to prevent the accumulation of acetyl-CoA and the concurrent inhibition of fatty acid oxidation. Dimethylglycine dehydrogenase (DMGDH) and sarcosine dehydrogenase (SARDH) can also feed electrons through the ETF pathway. (4) Glycerophosphate oxidation (in pink) occurs via mitochondrial glycerophosphate dehydrogenase (mGpDH) and shuttles electrons through FADH2 directly to the Q-junction. (5) Choline oxidation (in purple) occurs through choline dehydrogenase (ChoDH), which reduces FAD. (6) Proline dehydrogenase (ProDH, in blue) catalyzes proline oxidation and FAD reduction. (7) The dihydroorotate (Dho, in orange) is transformed into orotate by dihydroorotate dehydrogenase (DhoDH), releasing an electron from flavin mononucleotide directly into the Q-junction. (8) sulfide:quinone oxidoreductase (SQOR, in grey) oxidizes H2S and transfers an electron into the Q-junction. After convergence of electrons from diverse pathways at the Q-junction, they follow a linear segment through complexes III and IV before reducing molecular oxygen. Electron transfer is coupled with proton pumping into intermembrane space by complexes I, III, and IV, generating a proton motive force, and providing the energy required to phosphorylate ADP into ATP via ATP synthase (part of the phosphorylation system, also supported by the adenine nucleotide translocase, ANT, and the phosphate carrier, PiC). All components located in, or peripherally associated with, the mitochondrial membranes are in red; solid lines represent those associated with the inner membrane and the dashed line represents the one component associated with the outer mitochondrial membrane (i.e., CPT1).
